# hypothetical protein (PA2455)

Organism: Pseudomonas aeruginosa PAO1
Location: Cytoplasmic
Specific function: N-acetyltransferase activity

## Gene Ontology
Function: N-acetyltransferase activity